# zinc finger and BTB domain-containing protein 45
KEGG ortholog K10516
Symbol: ZBTB45

Functional classification
* KEGG Orthology (KO) > Brite Hierarchies > Protein families: genetic information processing > Transcription factors
* KEGG Orthology (KO) > Brite Hierarchies > Protein families: genetic information processing > Ubiquitin system
* Transcription factors > Eukaryotic type > Zinc finger > Cys2His2 BTB-ZF factors
* Ubiquitin system > Ubiquitin ligases (E3) > Multi subunit type E3 > Cul3 complex > Adoptor and target recognizing subunit (BTB)

Genes in model organisms
* Homo sapiens (human): ZBTB45
* Mus musculus (house mouse): Zbtb45
* Rattus norvegicus (rat): Zbtb45
* Danio rerio (zebrafish): zbtb45

References
* Sodersten E et al. The novel BTB/POZ and zinc finger factor Zbtb45 is essential for proper glial differentiation of neural and oligodendrocyte progenitor cells. Cell Cycle 9:4866-75 (2010) doi:10.4161/cc.9.24.14154
